Regulated cell death signaling pathways
Regulated Cell Death Seen through the Lens of Islet Transplantation. Antonio Bruni, et al. Cell Transplant. 2018 Jun;27(6):890-901. PMC6050903, F1

Regulated cell death signaling pathways. Regulated cell death pathways may be differentiated by their dependence on caspase activity. Apoptosis, a caspase-dependent regulated cell death pathway, can be initiated by extrinsic or intrinsic cellular cues. DR binding from appropriate signals, including TNF-α, initiates the extrinsic pathway. Alternatively, internal signals, including hypoxia and ROS, activate the intrinsic pathway. Both pathways converge on caspase-3 activation and result in morphological changes, such as plasma membrane blebbing. Since membrane integrity is conserved during apoptosis, this cell death modality is a poor inducer of inflammation. Pyroptosis, a gasdermin-dependent form of regulated cell death requires the formation of inflammasomes which results in the activation of caspase-1 or caspase-11. Caspase-1 activates the pro-inflammatory cytokines IL-1β and IL-18. As such, pyroptosis is an immunogenic form of regulated cell death. Ferroptosis results in the accumulation of lipid peroxides as a result of glutathione depletion and GPx4 dysfunction. Necroptosis can be initiated by DR-ligand binding resulting in the activation of RIPK1 and RIPK3 with subsequent phosphorylation of MLKL. Parthanatos is triggered by diverse stimuli, including ROS production, resulting in the hyperactivation of PARP1 resulting in the prospective release of AIF.AIF: apoptosis-inducing factor; DR: death receptor; GPx4: glutathione peroxidase 4; IL: interleukin; MLKL: mixed lineage kinase domain-like protein; MOMP: mitochondrial outer membrane permeabilization; PARP1: poly(ADP-ribose) polymerase 1; pMLKL: phosphorylated mixed lineage kinase domain-like protein; RIPK: receptor-interacting serine/threonine-protein kinase; ROS: reactive oxygen species; TNF: tumor necrosis factor.

Possible Homo sapiens genes, matched automatically to the figure's text: PARP1, GPX4, RIPK1, RIPK3, IL1B
Possible Mus musculus genes, matched automatically to the figure's text: Parp1, Gpx4, Ripk1, Ripk3
